An enzyme

This enzyme is Transferred to 3.4.24.37.
EC 3.4.22.22
Class: Hydrolases > Acting on peptide bonds (peptidases) > Cysteine endopeptidases

## Comment
* Transferred entry: yeast cysteine proteinase D. Now EC 3.4.24.37, saccharolysin

## History
* EC 3.4.22.22 created 1989, deleted 1992
